diosmetin
Homo sapiens, Comparative Toxicogenomics Database, MeSH C039602

Diosmetin results in decreased activity of protein:
- CYP1A2, CYP2C19, CYP2C8, CYP2C9, CYP2E1 (PMID 28867436)
- CYP1A1, CYP1B1 (PMID 10781868)
- ABCC1 (PMID 15670588)

Diosmetin results in increased activity of protein:
- PKM (PMID 25388478)

Interactions in context:
- CYP1A1 protein results in increased susceptibility to diosmetin (PMID 33727136)
- [CYP1A1 protein results in increased susceptibility to Luteolin] which results in decreased abundance of diosmetin (PMID 33727136)
- CYP1A2 protein results in increased susceptibility to diosmetin (PMID 33727136)
- [CYP1A2 protein results in increased susceptibility to Luteolin] which results in decreased abundance of diosmetin (PMID 33727136)
- diosmetin inhibits the reaction [CYP3A4 protein results in increased chemical synthesis of 1-hydroxymethylmidazolam] (PMID 18191104)
- diosmetin inhibits the reaction [CYP3A4 protein results in increased chemical synthesis of 4-hydroxymidazolam] (PMID 18191104)
- diosmetin inhibits the reaction [CYP3A5 protein results in increased chemical synthesis of 4-hydroxymidazolam] (PMID 18191104)
- diosmetin inhibits the reaction [SLC22A1 protein results in increased uptake of 1-Methyl-4-phenylpyridinium] (PMID 28867436)
- diosmetin inhibits the reaction [SLCO1A2 protein results in increased uptake of Rosuvastatin Calcium] (PMID 28867436)

Effects on cell and tissue processes:
- [CYP1A1 protein results in increased susceptibility to diosmetin] which results in increased micronucleus organization, in Spleen, Cell Line (PMID 33727136)
- [CYP1A2 protein results in increased susceptibility to diosmetin] which results in increased micronucleus organization, in Spleen, Cell Line (PMID 33727136)
- diosmetin affects xenobiotic metabolic process, in Microsomes, Liver (PMID 34843882)
- [diosmetin affects xenobiotic metabolic process] which results in decreased metabolism of Phenacetin, in Microsomes, Liver (PMID 34843882)
- [diosmetin affects xenobiotic metabolic process] which results in decreased metabolism of Tolbutamide, in Microsomes, Liver (PMID 34843882)
